Organism: Pseudomonas aeruginosa PAO1
Source: PAMDB

Proteins:
Glyoxylate carboligase (gcl, PA1502); Glycolate oxidase subunit glcD (glcD, PA5355); Glycolate oxidase subunit glcE (glcE, PA5354); Glycolate oxidase iron-sulfur subunit (glcF, PA5353)

Metabolites:
NAD+; NADH; glycolate; glyoxylate; CO2; tartronate+semialdehyde; ATP; D-glycerate; H+; 3-phospho-D-glycerate; ADP

Pathway: glycolate and glyoxylate degradation I (GLYCOLATEMET-PWY)